Pathway figure: Physiological regulation of autophagy in the heart
Paper: Myocardial stress and autophagy: mechanisms and interventional prospects. Lea M.D. Delbridge, et al. Nat Rev Cardiol. 2017 Jul;14(7):412-425. PMC6245608, F3
Candidate Homo sapiens genes, from OCR of the figure and alias matching: IRS1, RHEB, FOXO1, FOXO3, F3, ULK1, TFEB
Candidate Mus musculus genes, from OCR of the figure and alias matching: Irs1, Rheb, Foxo1, Foxo3, F3, Ulk1, Tfeb

Caption: Cardiomyocyte energy status regulates autophagy via metabolic signaling. A substrate deficit (e.g. during nutrient deprivation or hypoxia) leads to low ATP levels which stimulate AMPK activity. AMPK activates autophagy via stimulating ULK1 and PI3K(III) and inhibiting autophagy suppressors such as mTORC1 and JNK which promotes the interaction of Bcl2 and Beclin1, thus preventing Beclin1 from moving to the PI3K(III) complex for autophagy. A growth or cell survival stimulus activates insulin/insulin-like growth factor (IGF) signaling in cardiomyocytes leading to activation of the IRS1/PI3K(I)/Akt pathway. Rheb activation results in inhibition of autophagy via activation of autophagy suppressors (primarily mTORC1) and inhibition of transcription factors FOXO1/3 and TFEB. AMPK: AMP-activated kinase; Atg: autophagy; ULK1: unc-51 like autophagy activating kinase 1; PI3K(III): phosphoinositide-3-kinase class 3, mTORC1: mammalian target of rapamycin complex 1; JNK: c-Jun N-terminal kinase; Bcl2: B-cell lymphoma 2; IGF: insulin growth factor; IRS1: insulin receptor substrate 1; PI3K(I): phosphoinositide-3-kinase class 1; Rheb: Ras homolog enriched in brain; FOXO: Forkhead box; TFEB: transcription factor EB.
